Reaction: Pail345p hs 16 0 20 4 (MNXM147548) + ADP (MNXM40333) = Pail45p hs 16 0 20 4 (MNXM147560) + ATP (MNXM3)
Not balanced or not checked.
Compounds:
- Pail345p hs 16 0 20 4 (MNXM147548; biggM:pail345p_hs_16_0_20_4)
- ADP (MNXM40333; chebi:456216), C10H12N5O10P2, charge -3, SMILES NC1=NC=NC2=C1N=CN2[C@@H]1O[C@H](COP(=O)([O-])OP(=O)([O-])[O-])[C@@H](O)[C@H]1O
- Pail45p hs 16 0 20 4 (MNXM147560; biggM:pail45p_hs_16_0_20_4)
- ATP (MNXM3; chebi:30616), C10H12N5O13P3, charge -4, SMILES NC1=NC=NC2=C1N=CN2[C@@H]1O[C@H](COP(=O)([O-])OP(=O)([O-])OP(=O)([O-])[O-])[C@@H](O)[C@H]1O

The same reaction in each source database:
- BiGG: ADP C10H12N5O10P2 + H+ + Pail345p hs 16 0 20 4[c] = ATP C10H12N5O13P3 + Pail45p hs 16 0 20 4[c]

Names: PI4P5K 16 0 20 4

Source identifiers: BiGG PI4P5K_16_0_20_4
MetaNetX MNXR102773
